Organism: Chelativorans sp. (strain BNC1)

Sub-pathway: CO(2) and NH(3) from urea (urease route)
Step 1 of 1: Urease subunit gamma, gene ureA (Meso_2681), UniProt Q11EW7, EC 3.5.1.5
  urea + 2 H2O + H(+) = hydrogencarbonate + 2 NH4(+) [RHEA:20557]
  Location: Cytoplasm
  Evidence for the pathway: by sequence model
Step 1 of 1: Urease subunit beta, gene ureB (Meso_2683), UniProt Q11EW5, EC 3.5.1.5
  urea + 2 H2O + H(+) = hydrogencarbonate + 2 NH4(+) [RHEA:20557]
  Location: Cytoplasm
  Evidence for the pathway: by sequence model
Step 1 of 1: Urease subunit alpha, gene ureC (Meso_2684), UniProt Q11EW4, EC 3.5.1.5
  urea + 2 H2O + H(+) = hydrogencarbonate + 2 NH4(+) [RHEA:20557]
  Cofactors: Ni cation
  Location: Cytoplasm
  Evidence for the pathway: by sequence model

Pathway: urea degradation (nitrogen metabolism) in Chelativorans sp. (strain BNC1).
